A KEGG ortholog group

Pathways
  Ubiquitin mediated proteolysis (map04120)

Diseases
  Mulibrey nanism (H01289)

Functional classification
  KEGG Orthology (KO) > Brite Hierarchies > Protein families: genetic information processing > Ubiquitin system
  Enzymes > 2. Transferases > 2.3  Acyltransferases > 2.3.2  Aminoacyltransferases > 2.3.2.27  RING-type E3 ubiquitin transferase
  Ubiquitin system > Ubiquitin ligases (E3) > Single Ring-finger type E3 > TRIM/RBCC proteins

The ortholog described above: tripartite motif-containing protein 37
KEGG ortholog K10608
Symbol: TRIM37, MUL
EC: 2.3.2.27

Genes in model organisms
  Homo sapiens (human): TRIM37
  Mus musculus (house mouse): Trim37
  Rattus norvegicus (rat): Trim37
  Danio rerio (zebrafish): trim37

References
  Kallijarvi J et al. TRIM37 defective in mulibrey nanism is a novel RING finger ubiquitin E3 ligase. Exp Cell Res 308:146-55 (2005) doi:10.1016/j.yexcr.2005.04.001
